A drug group

Class:
* Antineoplastic
* DG01918  Tyrosine kinase inhibitor
* DG01917  Receptor tyrosine kinase inhibitor
* DG03158  HER2 inhibitor
* Metabolizing enzyme substrate
* DG02918  CYP2C8 substrate
* DG01639  CYP2C19 substrate
* DG01633  CYP3A/CYP3A4 substrate
* DG02913  CYP3A4 substrate
* DG02925  CYP3A5 substrate
* Transporter substrate
* DG01665  ABCB1 substrate
* DG01913  ABCG2 substrate

Name of this drug group: Lapatinib
KEGG drug group DG00715

Members:
* D08108  Lapatinib (INN)
* D04024  Lapatinib ditosylate (USAN); Lapatinib tosilate hydrate (JAN)  <JP/US>

Comment:
* ATC code: L01EH01
